# SNIP1
Type: protein
Organism: Homo sapiens
Identifier: Q8TAD8
Protein name: Smad nuclear-interacting protein 1

Targets:
SNIP1 down-regulates CBP/p300 (complex) by binding. PMID 10887155
SNIP1 down-regulates SMAD4 by binding; target in CBP/p300. PMID 10887155
SNIP1 is a component of U2 snRNP complex (complex). PMID 30765414